Ortholog: protein kinase C-binding protein 1
KEGG ortholog K24630
Symbol: ZMYND8

Genes in model organisms
  Homo sapiens (human): ZMYND8
  Drosophila melanogaster (fruit fly): Zmynd8
  Rattus norvegicus (rat): Zmynd8
